Relations of Homo sapiens MSANTD4 in Comparative Toxicogenomics Database, through Pathway Commons
This database curates links between chemicals and genes. Its gene-to-gene pairs are inferred by rule, often only because both genes are linked to the same chemical, so the cited papers may not show a direct effect.

MSANTD4 has its expression controlled by INS [PMID 28628672]; NOG [PMID 27188386].
MSANTD4 is affected by 3-isobutyl-1-methyl-7H-xanthine [PMID 28628672]; FR900359 [PMID 37730182]; N(alpha)-methyl-L-tryptophan [PMID 31054353]; aflatoxin B1 [PMID 27153756]; atrazine [PMID 22378314]; bisphenol F [PMID 28628672]; cadmium atom [PMID 23369406]; coumarin [PMID 35688186]; dexamethasone [PMID 28628672]; dicrotophos [PMID 28302478]; dorsomorphin [PMID 27188386]; indometacin [PMID 28628672]; methylmercury chloride [PMID 23103053, 28001369]; temozolomide [PMID 31758290]; trichostatin A [PMID 15901671, 24935251]; valproic acid [PMID 15901671, 26272509, 27188386, 29154799]; vorinostat [PMID 27188386].